# Dihydrosanguinarine
KEGG compound C05191
Also called: 13,14-Dihydro-13-methyl-[1,3]benzodioxolo[5,6-c]-1,3-dioxolo[4,5-i]phenanthridine

Properties:
* Formula: C20H15NO4
* Exact mass: 333.1001
* Mol weight: 333.34

Reactions:
* 6-Hydroxyprotopine <=> Dihydrosanguinarine + 2 H2O (R04701)
* Dihydrosanguinarine + [Reduced NADPH---hemoprotein reductase] + Oxygen <=> 10-Hydroxydihydrosanguinarine + [Oxidized NADPH---hemoprotein reductase] + H2O (R04702, EC 1.14.14.100)
* Dihydrosanguinarine + Oxygen + H+ <=> Sanguinarine + Hydrogen peroxide (R04703, EC 1.3.3.8, 1.5.3.12)
* Dihydrosanguinarine + NAD+ <=> Sanguinarine + NADH + H+ (R10798, EC 1.3.1.107)
* Dihydrosanguinarine + NADP+ <=> Sanguinarine + NADPH + H+ (R10799, EC 1.3.1.107)

Pathways:
* Isoquinoline alkaloid biosynthesis (map00950)
* Metabolic pathways (map01100)
* Biosynthesis of secondary metabolites (map01110)

Modules:
* Sanguinarine biosynthesis, (S)-reticuline => sanguinarine (M00945)

Classification:
* Phytochemical compounds > Alkaloids > Alkaloids derived from tyrosine > Isoquinoline alkaloids

Cross-references:
* CAS: 3606-45-9
* PubChem: 7596
* ChEBI: 17209 179641
* KNApSAcK: C00001847 C00024647
* PDB-CCD: SGE[PDBj]
* J-GLOBAL: J394.144B
